Organism: Streptococcus equi subsp. zooepidemicus MGCS10565
Source: RegPrecise 3
Regulator type: Transcription factor
Regulation mode: repressor
Size: 7 genes in 2 operons
Method: comparative genomics reconstruction; positions are relative to the first gene's start codon

Regulated operons:
Operon sgaG
  Site: AACACAAGAGTGTGTG at -92 (score 5.1)
  sgaG (Sez_0175): Predicted L-ascorbate-6-phosphate lactonase (EC 3.1.1.-)
Operon sgaT-sgaB-sgaC-sgaH-sgaU-sgaE
  Site: AACACATTACTGTGTG at -105 (score 5.4)
  sgaT (Sez_0168): Ascorbate-specific PTS system, EIIC component
  sgaB (Sez_0169): Ascorbate-specific PTS system, EIIB component (EC 2.7.1.69)
  sgaC (Sez_0170): Ascorbate-specific PTS system, EIIA component (EC 2.7.1.-)
  sgaH (Sez_0171): 3-keto-L-gulonate 6-phosphate decarboxylase
  sgaU (Sez_0172): L-xylulose 5-phosphate 3-epimerase (EC 5.1.3.-)
  sgaE (Sez_0173): L-ribulose-5-phosphate 4-epimerase (EC 5.1.3.4)

Regulon: SgaR regulon
Biological process: Ascorbate utilization
Effector: HPr, phosphocarrier protein; SgaB, ascorbate-specific PTS system EIIB component
Regulator family: BglG
Regulator locus tag: Sez_0174
Regulog: SgaR - Streptococcaceae
